Paper: PMC5782808
Pathway figure: Stereoselective and Regioselective Synthesis of Heterocycles via Copper-Catalyzed Additions of Amine Derivatives and Alcohols to Alkenes
